3-aminopentane + NADP(+) + H2O = pentan-3-one + NH4(+) + NADPH + H(+)
Rhea reaction RHEA:76927

Participants:
- 3-aminopentane [pentan-3-aminium]: CHEBI:195457; formula C5H14N, charge 1; SMILES CCC([NH3+])CC
- NADP(+) [NADP(3−)]: CHEBI:58349; formula C21H25N7O17P3, charge -3; SMILES NC(=O)c1ccc[n+]([C@@H]2O[C@H](COP(=O)([O-])OP(=O)([O-])OC[C@H]3O[C@@H](n4cnc5c(N)ncnc54)[C@H](OP(=O)([O-])[O-])[C@@H]3O)[C@@H](O)[C@H]2O)c1
- H2O [water]: CHEBI:15377; formula H2O, charge 0; SMILES O
- pentan-3-one: CHEBI:87755; formula C5H10O, charge 0; SMILES CCC(=O)CC
- NH4(+) [ammonium]: CHEBI:28938; formula H4N, charge 1; SMILES [NH4+]
- NADPH [NADPH(4−)]: CHEBI:57783; formula C21H26N7O17P3, charge -4; SMILES NC(=O)C1=CN([C@@H]2O[C@H](COP(=O)([O-])OP(=O)([O-])OC[C@H]3O[C@@H](n4cnc5c(N)ncnc54)[C@H](OP(=O)([O-])[O-])[C@@H]3O)[C@@H](O)[C@H]2O)C=CC1
- H(+) [hydron]: CHEBI:15378; formula H, charge 1; SMILES [H+]
Reaction SMILES (left to right): CCC([NH3+])CC.NC(=O)C1=CC=C[N+]([C@@H]2O[C@H](COP(=O)([O-])OP(=O)([O-])OC[C@H]3O[C@@H](N4C=NC5=C4N=CN=C5N)[C@H](OP(=O)([O-])[O-])[C@@H]3O)[C@@H](O)[C@H]2O)=C1.[H]O[H]>>CCC(=O)CC.[H][N+]([H])([H])[H].NC(=O)C1=CN([C@@H]2O[C@H](COP(=O)([O-])OP(=O)([O-])OC[C@H]3O[C@@H](N4C=NC5=C4N=CN=C5N)[C@H](OP(=O)([O-])[O-])[C@@H]3O)[C@@H](O)[C@H]2O)C=CC1.[H+]
Status: approved, chemically balanced.
Comment: Published in: Mayol, O., Bastard, K., Beloti, L., Frese, A., Turkenburg, J.P., Petit, J.L., Mariage, A., Debard, A., Pellouin, V., Perret, A., de Berardinis, V., Zaparucha, A., Grogan, G. and Vergne-Vaxelaire, C. A family of native amine dehydrogenases for the asymmetric reductive amination of ketones. Nature Catalysis 2 (2019) 324–333. DOI:10.1038/s41929-019-0249-z
Specific form of: a secondary alkyl amine + NADP(+) + H2O = a ketone + NH4(+) + NADPH + H(+) (RHEA:74179)
